LAG1, LAG1 longevity assurance-1 (Arabidopsis thaliana)

Lipid-related gene in the LIPID MAPS Proteome Database (LMP010523). Gene ID 822140. UniProt Q9LDF2.

Synonyms: LAG1 HOMOLOG 1; LONGEVITY ASSURANCE GENE 1
Alternate names: LAG1 longevity assurance-1
Summary: LAG1 homolog 1
Function: Mediates resistance to sphinganine-analog mycotoxins (SAMs) by restoring the sphingolipid biosynthesis. Could salvage the transport of GPI-anchored proteins from the endoplasmic reticulum to the Golgi apparatus in ceramides-depleted cells after SAM exposure (By similarity). {ECO:0000250}.
Similarity: Contains 1 TLC (TRAM/LAG1/CLN8) domain. {ECO:0000255 PROSITE-ProRule:PRU00205}.
Subcellular Location: Endoplasmic reticulum membrane {ECO:0000250}; Multi-pass membrane protein {ECO:0000250}.
Reactome pathways: Metabolism; Metabolism of lipids and lipoproteins; Sphingolipid de novo biosynthesis; Sphingolipid metabolism
GO function: sphingosine N-acyltransferase activity (IGI)
GO process: very long-chain fatty acid biosynthetic process (IGI)
GO component: endoplasmic reticulum (IDA); Golgi apparatus (IDA); integral component of membrane (IEA); plasma membrane (IDA)
Domains: Longevity assurance, LAG1/LAC1; TRAM/LAG1/CLN8 homology domain